Regulon: Rex regulon
Species: Saccharomonospora viridis DSM 43017
Database: RegPrecise 3
Biological process: Energy metabolism
Effector: NADH
Regulator family: Rex
Regulator locus tag: Svir_02840
Regulog: Rex - Frankineae/Propionibacterineae/Pseudonocardiaceae
Regulator type: Transcription factor
Regulation mode: repressor
Size: 20 genes in 3 operons
Method: comparative genomics reconstruction; positions are relative to the first gene's start codon

Regulated operons:
- whiB. Site: TCGTGAAAGCATTCACAA at -87 (score 6). Genes: whiB (Svir_30700): WhiB-family transcriptional regulator involved in differentiation and sporulation.
- rex-hemA-hemC-hemD-hemB. Site: TTGTGCCTACGTTCACAA at -120 (score 5.4). Genes: rex (Svir_02840): Redox-sensitive transcriptional regulator Rex; hemA (Svir_02850): Glutamyl-tRNA reductase (EC 1.2.1.70); hemC (Svir_02860): Porphobilinogen deaminase (EC 2.5.1.61); hemD (Svir_02870): Uroporphyrinogen-III methyltransferase (EC 2.1.1.107) / Uroporphyrinogen-III synthase (EC 4.2.1.75); hemB (Svir_02880): Porphobilinogen synthase (EC 4.2.1.24).
- nuoA-nuoB-nuoC-nuoD-nuoE-nuoF-nuoG-nuoH-nuoI-nuoJ-nuoK-nuoL-nuoM-nuoN. Sites: TTGTGAATGGCTTCACAA at -226 (score 6); TTGTGAAGGTATTCACAT at -195 (score 5.7). Genes: nuoA (Svir_03160): NADH ubiquinone oxidoreductase chain A (EC 1.6.5.3); nuoB (Svir_03170): NADH-ubiquinone oxidoreductase chain B (EC 1.6.5.3); nuoC (Svir_03180): NADH-ubiquinone oxidoreductase chain C (EC 1.6.5.3); nuoD (Svir_03190): NADH-ubiquinone oxidoreductase chain D (EC 1.6.5.3); nuoE (Svir_03200): NADH-ubiquinone oxidoreductase chain E (EC 1.6.5.3); nuoF (Svir_03210): NADH-ubiquinone oxidoreductase chain F (EC 1.6.5.3); nuoG (Svir_03220): NADH-ubiquinone oxidoreductase chain G (EC 1.6.5.3); nuoH (Svir_03230): NADH-ubiquinone oxidoreductase chain H (EC 1.6.5.3); nuoI (Svir_03240): NADH-ubiquinone oxidoreductase chain I (EC 1.6.5.3); nuoJ (Svir_03250): NADH-ubiquinone oxidoreductase chain J (EC 1.6.5.3); nuoK (Svir_03260): NADH-ubiquinone oxidoreductase chain K (EC 1.6.5.3); nuoL (Svir_03270): NADH-ubiquinone oxidoreductase chain L (EC 1.6.5.3); nuoM (Svir_03280): NADH-ubiquinone oxidoreductase chain M (EC 1.6.5.3); nuoN (Svir_03290): NADH-ubiquinone oxidoreductase chain N (EC 1.6.5.3).
